N-Acetyl-beta-D-glucosamine (cpd02416) in ModelSEED biochemistry

formula C8H15NO6, charge 0, mass 221.0; SMILES CC(=O)N[C@@H]1[C@@H](O)[C@H](O)[C@@H](CO)O[C@H]1O; InChIKey OVRNDRQMDRJTHS-FMDGEEDCSA-N

Synonyms: GlcNAc; N-acetyl-D-glucosamine; N-acetylglucosamine; NAcGlc; beta-GlcNAc

KEGG C03878; MetaCyc N-ACETYL-BETA-D-GLUCOSAMINE, N-ACETYL-D-GLUCOSAMINE; BiGG acgam

Formed in:
- H2O + Chitobiose => 2 N-Acetyl-beta-D-glucosamine (rxn15005, EC 3.2.1.52)
- Acetyl-CoA + beta-D-Glucosamine <=> CoA + H+ + N-Acetyl-beta-D-glucosamine (rxn15158, EC 2.3.1.3)
- H2O => N-Acetyl-beta-D-glucosamine (rxn15160, EC 3.2.1.14)
- H2O + N4-(Acetyl-beta-D-glucosaminyl)asparagine <=> L-Asparagine + N-Acetyl-beta-D-glucosamine (rxn15163, EC 3.2.2.11)
- H2O + Glycoprotein N-acetyl-D-glucosaminyl-phospho-D-mannose <=> H+ + N-Acetyl-beta-D-glucosamine + Glycoprotein phospho-D-mannose (rxn15458, EC 3.1.4.45)
- Phosphate + Lacto-N-biose <=> D-Galactose 1-phosphate + N-Acetyl-beta-D-glucosamine (rxn15537, EC 2.4.1.211)
- H2O + Chitin <=> N-Acetyl-beta-D-glucosamine (rxn15579, EC 3.2.1.14)
- H2O + [Protein]-3-O-(N-acetyl-D-glucosaminyl)-L-serine <=> N-Acetyl-beta-D-glucosamine + [Protein]-L-serine (rxn16516, EC 3.2.1.169)
- H2O + [Protein]-3-O-(N-acetyl-D-glucosaminyl)-L-threonine <=> N-Acetyl-beta-D-glucosamine + [Protein]-L-threonine (rxn16518, EC 3.2.1.169)
- Phosphate + Chitobiose <=> N-Acetyl-beta-D-glucosamine + N-Acetyl-alpha-D-glucosamine 1-phosphate (rxn16785, EC 2.4.1.280)
- H2O [inside] + ATP [inside] + N-Acetyl-beta-D-glucosamine [outside] => ADP [inside] + Phosphate [inside] + H+ [inside] + N-Acetyl-beta-D-glucosamine [inside] (rxn18470, EC 3.6.3.17)
- N-acetyl-beta-D-mannosamine <=> N-Acetyl-beta-D-glucosamine (rxn20718, EC 5.-.-.-)
- H2O + N-acetyl-beta-D-glucosamine(anhydrous)-N-acetylmuramate => N-Acetyl-beta-D-glucosamine + 1,6-Anhydro-N-acetyl-beta-muramate (rxn26149, EC 3.2.1.52)
- H2O + chitobiose-6-phosphate <=> N-Acetyl-D-glucosamine 6-phosphate + N-Acetyl-beta-D-glucosamine (rxn26152)
- N-Acetyl-beta-D-glucosamine [outside] <=> N-Acetyl-beta-D-glucosamine [inside] (rxn28592)
- H2O [inside] + ATP [inside] + N-Acetyl-beta-D-glucosamine [inside] => ADP [inside] + Phosphate [inside] + H+ [inside] + N-Acetyl-beta-D-glucosamine [outside] (rxn29114)
- H+ [outside] + N-Acetyl-beta-D-glucosamine [outside] <=> H+ [inside] + N-Acetyl-beta-D-glucosamine [inside] (rxn29658)
- H2O + Chitin <=> 2 N-Acetyl-beta-D-glucosamine (rxn35564, EC 3.2.1.52)
- H2O + LYSOSOMAL-ENZYME-N-ETCETERA-MANNOSE <=> H+ + N-Acetyl-beta-D-glucosamine + Glycoprotein phospho-D-mannose (rxn43192, EC 3.1.4.45)
Consumed in:
- H2O + N-Acetyl-beta-D-glucosamine <=> Acetate + beta-D-Glucosamine (rxn15154, EC 3.5.1.33)
- ATP + N-Acetyl-beta-D-glucosamine <=> ADP + H+ + N-Acetyl-D-glucosamine 6-phosphate (rxn15155, EC 2.7.1.59)
- H2O + NAD + N-Acetyl-beta-D-glucosamine <=> NADH + 2 H+ + N-Acetyl-D-glucosaminate (rxn15156, EC 1.1.1.240)
- H2O + O2 + N-Acetyl-beta-D-glucosamine => H2O2 + H+ + N-Acetyl-D-glucosaminate (rxn15157, EC 1.1.3.29)
- UDP-galactose + N-Acetyl-beta-D-glucosamine <=> UDP + H+ + N-Acetyllactosamine (rxn15159, EC 2.4.1.90)
- N-Acetyl-beta-D-glucosamine <=> N-Acetyl-D-mannosamine (rxn15161, EC 5.1.3.8)
- N-Acetyl-beta-D-glucosamine + Protein N-pros-phosphohistidine <=> N-Acetyl-D-glucosamine 6-phosphate + Protein histidine (rxn15535, EC 2.7.1.69)
- ATP + N-Acetyl-beta-D-glucosamine <=> ADP + H+ + N-Acetyl-alpha-D-glucosamine 1-phosphate (rxn15882, EC 2.7.1.162)
- Phosphoenolpyruvate [inside] + N-Acetyl-beta-D-glucosamine [outside] => Pyruvate [inside] + N-Acetyl-D-glucosamine 6-phosphate [inside] (rxn23065)
- N-Acetyl-beta-D-glucosamine + PD00266 <=> MONOMER0-2261 (rxn28660)
- H+ [inside] + N-Acetyl-beta-D-glucosamine [outside] + PTSH-PHOSPHORYLATED [inside] <=> Protein-Histidines [inside] + N-acetyl-beta-D-glucosamine 6-phosphate [inside] (rxn45606)